SBML model, repository KevinJChen/cellcollective: Influenza A Virus Replication Cycle (part 4 of 4)

Publication: PMID 23081726

The replication and life cycle of the influenza virus is governed by an intricate network of intracellular regulatory events during infection, including interactions with an even more complex system of biochemical interactions of the host cell. Computational modeling and systems biology have been successfully employed to further the understanding of various biological systems, however, computational studies of the complexity of intracellular interactions during influenza infection is lacking. In this work, we present the first large-scale dynamical model of the infection and replication cycle of influenza, as well as some of its interactions with the host's signaling machinery. Specifically, we focus on and visualize the dynamics of the internalization and endocytosis of the virus, replication and translation of its genomic components, as well as the assembly of progeny virions. Simulations and analyses of the models dynamics qualitatively reproduced numerous biological phenomena discovered in the laboratory. Finally, comparisons of the dynamics of existing and proposed drugs, our results suggest that a drug targeting PB1:PA would be more efficient than existing Amantadin/Rimantaine or Zanamivir/Oseltamivir.

- M1_M1 [cytosol]: level 1 if S_89 = 1 and not (S_21 = 1 or S_17 = 1 or S_31 = 1 or S_32 = 1 or S_45 = 1 or S_76 = 1 or S_39 = 1 or S_109 = 1); otherwise 0
   inputs: vRNA_HA_M1 [cytosol] (inhibits), vRNA_NS_M1 [cytosol] (inhibits), vRNA_M_M1 [cytosol] (inhibits), vRNA_PB1_M1 [cytosol] (inhibits), vRNA_PA_M1 [cytosol] (inhibits), M1_cyto [cytosol] (activates), vRNA_NA_M1 [cytosol] (inhibits), vRNA_PB2_M1 [cytosol] (inhibits), vRNA_NP_M1 [cytosol] (inhibits)
   M1 forms dimers if vRNA concentrations are not high enough for vRNA:M1 complexes.
- mRNA_M1_cyto [cytosol]: level 1 if S_102 = 1; otherwise 0
   inputs: mRNA_M1_nuc [cytosol] (activates)
   mRNA_HA_nuc activates mRNA_HA_cyto.
- PA_cyto [cytosol]: level 1 if S_71 = 1; otherwise 0
   inputs: mRNA_PA_cyto [cytosol] (activates)
   mRNA is translated in the cytoplasm by host ribosomes.
- temp_vRNP_PA_nuc [cytosol]: level 1 if S_59 = 1 and S_90 = 1 and S_78 = 1 and S_12 = 1 or S_96 = 1; otherwise 0
   inputs: NP_nuc [cytosol] (activates), par_vRNP_PA_cyto [cytosol] (activates), vRNA_PA [cytosol] (activates), PB1_PA_nuc [cytosol] (activates), PB2_nuc [cytosol] (activates)
   Incoming vRNPs or newly synthesized vRNPs are able to act as a template for transcription/translation. Newly synthesized vRNPs require NP, PB1, PA, PB2, and RNA.
- HA_cyto [cytosol]: level 1 if S_56 = 1; otherwise 0
   inputs: mRNA_HA_cyto [cytosol] (activates)
   mRNA is translated in the cytoplasm by host ribosomes.
- cRNP_NS [cytosol]: level 1 if S_113 = 1 and S_90 = 1 and S_78 = 1 and S_12 = 1; otherwise 0
   inputs: cRNA_NS [cytosol] (activates), NP_nuc [cytosol] (activates), PB1_PA_nuc [cytosol] (activates), PB2_nuc [cytosol] (activates)
   cRNP formation requires cRNA, NP, PB1, PA, and PB2 [1].
- mRNA_NS2_cyto [cytosol]: level 1 if S_18 = 1; otherwise 0
   inputs: mRNA_NS2_nuc [cytosol] (activates)
   mRNA_HA_nuc activates mRNA_HA_cyto.
- mRNA_PA_cyto [cytosol]: level 1 if S_86 = 1; otherwise 0
   inputs: mRNA_PA_nuc [cytosol] (activates)
   mRNA_HA_nuc activates mRNA_HA_cyto.
- cRNA_HA [cytosol]: level 1 if S_110 = 1 and (S_78 = 1 and S_12 = 1 or S_90 = 1 and S_78 = 1 and S_12 = 1) or S_9 = 1 and (S_90 = 1 and S_78 = 1 and S_12 = 1 or S_78 = 1 and S_12 = 1); otherwise 0
   inputs: NP_nuc [cytosol] (activates), cRNP_HA [cytosol] (activates), temp_vRNP_HA_nuc [cytosol] (activates), PB1_PA_nuc [cytosol] (activates), PB2_nuc [cytosol] (activates)
   Incoming vRNP are newly formed vRNPs are able to stabilize cRNA synthesis.
- cRNA_PB2 [cytosol]: level 1 if S_83 = 1 and (S_90 = 1 and S_78 = 1 and S_12 = 1 or S_78 = 1 and S_12 = 1) or S_87 = 1 and (S_90 = 1 and S_78 = 1 and S_12 = 1 or S_78 = 1 and S_12 = 1); otherwise 0
   inputs: NP_nuc [cytosol] (activates), cRNP_PB2 [cytosol] (activates), PB1_PA_nuc [cytosol] (activates), temp_vRNP_PB2_nuc [cytosol] (activates), PB2_nuc [cytosol] (activates)
   Incoming vRNP are newly formed vRNPs are able to stabilize cRNA synthesis.
- MEK [cytosol]: level 1 if S_3 = 1 and not (S_28 = 1); otherwise 0
   inputs: Raf [cytosol] (activates), U0126 [extracellular] (inhibits)
   Raf activated MEK which can be inhibited by U0126.
- Infected [cytosol]: level 1 if S_124 = 1 and S_110 = 1; otherwise 0
   inputs: cRNP_HA [cytosol] (activates), IVA_SialicAcid [cytosol] (activates)
   Initiation of virus binding and establishing the replication cycle is necessary for the cell to become successfully infected.
- vRNA_NA_M1 [cytosol]: level 1 if S_30 = 1 and S_16 = 1; otherwise 0
   inputs: vRNA_NA [cytosol] (activates), M1_nuc [cytosol] (activates)
   The vRNA:M1 complex requires both M1 and vRNA localized in the nucleus.
- PB2_cyto [cytosol]: level 1 if S_27 = 1; otherwise 0
   inputs: mRNA_PB2_cyto [cytosol] (activates)
   mRNA is translated in the cytoplasm by host ribosomes.
- PB1_PA_nuc [cytosol]: level 1 if S_125 = 1; otherwise 0
   inputs: PB1_PA_cyto [cytosol] (activates)
   PB1:PA complex enters the nucleus [1],
- pro_vRNP_M_M1_cyto [cytosol]: level 1 if S_5 = 1 and S_112 = 1 and S_1 = 1; otherwise 0
   inputs: pro_vRNP_M_M1_nuc [cytosol] (activates), NS2_cyto [cytosol] (activates), NS2_CellularFactor [cytosol] (activates)
   progeny vRNP are exported from the nucleus into the cytoplasm mediated by NS2 and its cognate cellular factor.
- RTK [cytosol]: level 1 if S_124 = 1 and not (S_7 = 1 or S_103 = 1); otherwise 0
   inputs: Methyl_Beta_Cyclodextrin [extracellular] (inhibits), IVA_SialicAcid [cytosol] (activates), RTK_Inhibitor [extracellular] (inhibits)
   Multivalent binding of influenza A to Sialic Acid ('IVA_SialicAcid') is sufficient for receptor tyrosine kinase (RTK) activation. Disruption of lipid raft domains, the signaling platform for RTK activation, by Methyl Beta Cyclodextrin or direct inhibition of RTK by RTK inhibitors such as genistein causes significantly reduced virus uptake. Negative regulators of RTK (the inhibitors) are dominant over positive regulators (Influenza binding sialic acid) because treatment of cells with inhibitors before infection caused reduced RTK activation.
- temp_vRNP_NA_nuc [cytosol]: level 1 if S_30 = 1 and S_90 = 1 and S_78 = 1 and S_12 = 1 or S_54 = 1; otherwise 0
   inputs: NP_nuc [cytosol] (activates), PB1_PA_nuc [cytosol] (activates), PB2_nuc [cytosol] (activates), vRNA_NA [cytosol] (activates), par_vRNP_NA_cyto [cytosol] (activates)
   Incoming vRNPs or newly synthesized vRNPs are able to act as a template for transcription/translation. Newly synthesized vRNPs require NP, PB1, PA, PB2, and RNA.
- temp_vRNP_NP_nuc [cytosol]: level 1 if S_42 = 1 and S_90 = 1 and S_78 = 1 and S_12 = 1 or S_14 = 1; otherwise 0
   inputs: NP_nuc [cytosol] (activates), PB1_PA_nuc [cytosol] (activates), vRNA_NP [cytosol] (activates), PB2_nuc [cytosol] (activates), par_vRNP_NP_cyto [cytosol] (activates)
   Incoming vRNPs or newly synthesized vRNPs are able to act as a template for transcription/translation. Newly synthesized vRNPs require NP, PB1, PA, PB2, and RNA.
- temp_vRNP_PB2_nuc [cytosol]: level 1 if S_129 = 1 or S_114 = 1 and (S_90 = 1 or S_78 = 1 or S_12 = 1); otherwise 0
   inputs: par_vRNP_PB2_cyto [cytosol] (activates), NP_nuc [cytosol] (activates), PB1_PA_nuc [cytosol] (activates), PB2_nuc [cytosol] (activates), vRNA_PB2 [cytosol] (activates)
   Incoming vRNPs or newly synthesized vRNPs are able to act as a template for transcription/translation. Newly synthesized vRNPs require NP, PB1, PA, PB2, and RNA.
- cRNA_NA [cytosol]: level 1 if S_81 = 1 and (S_90 = 1 and S_78 = 1 and S_12 = 1 or S_78 = 1 and S_12 = 1) or S_36 = 1 and (S_90 = 1 and S_78 = 1 and S_12 = 1 or S_78 = 1 and S_12 = 1); otherwise 0
   inputs: cRNP_NA [cytosol] (activates), NP_nuc [cytosol] (activates), temp_vRNP_NA_nuc [cytosol] (activates), PB1_PA_nuc [cytosol] (activates), PB2_nuc [cytosol] (activates)
   Incoming vRNP are newly formed vRNPs are able to stabilize cRNA synthesis.
- cRNP_M [cytosol]: level 1 if S_92 = 1 and S_90 = 1 and S_78 = 1 and S_12 = 1; otherwise 0
   inputs: NP_nuc [cytosol] (activates), PB1_PA_nuc [cytosol] (activates), PB2_nuc [cytosol] (activates), cRNA_M [cytosol] (activates)
   cRNP is the ribonucleoprotein encapsulating the complementary viral RNA. The ribonucleoprotein consists of the heterotrimeric polymerase subunit consisting of PB1, PB2, and PA. Stabilization of replication is stabilized by an intermediate cRNP [1]. The negative sense vRNA is copied to positive sense c
- mRNA_PA_nuc [cytosol]: level 1 if S_67 = 1; otherwise 0
   inputs: temp_vRNP_PA_nuc [cytosol] (activates)
   vRNA transcribes mRNA.
- cRNP_PB2 [cytosol]: level 1 if S_73 = 1 and S_90 = 1 and S_78 = 1 and S_12 = 1; otherwise 0
   inputs: NP_nuc [cytosol] (activates), PB1_PA_nuc [cytosol] (activates), cRNA_PB2 [cytosol] (activates), PB2_nuc [cytosol] (activates)
   cRNP formation requires cRNA, NP, PB1, PA, and PB2 [1].
- pro_vRNP_PA_M1_cyto [cytosol]: level 1 if S_94 = 1 and S_112 = 1 and S_1 = 1; otherwise 0
   inputs: NS2_cyto [cytosol] (activates), pro_vRNP_PA_M1_nuc [cytosol] (activates), NS2_CellularFactor [cytosol] (activates)
   progeny vRNP are exported from the nucleus into the cytoplasm mediated by NS2 and its cognate cellular factor.
- M1_cyto [cytosol]: level 1 if S_63 = 1; otherwise 0
   inputs: mRNA_M1_cyto [cytosol] (activates)
   Electron micrograph experiments by Rulgrok et.al. demonstrated that M1 is not membrane inserted but is membrane associated through electrostatic interactions (Ruigrok et al., 2000). Furthermore, detergent treatment experiments by Ali et.al. have indicated M1 interacts with HA and NA (Ali, Avalos, Ponimaskin, & Nayak, 2000). M1 is able to oligomerize and associate with vRNP via NP (Noton et al., 2007; Ye, Liu, Offringa, McInnis, & Levandowski, 1999). All enveloped proteins (HA,NA,M2) are transported to the apical surface of polarized cells (Whittaker, 2001). Taken together, these observ
- NP_nuc [cytosol]: level 1 if S_47 = 1; otherwise 0
   inputs: NP_cyto [cytosol] (activates)
   NP from cytoplasm enter the nucleus.
- temp_vRNP_M_nuc [cytosol]: level 1 if S_60 = 1 and S_90 = 1 and S_78 = 1 and S_12 = 1 or S_46 = 1; otherwise 0
   inputs: NP_nuc [cytosol] (activates), PB1_PA_nuc [cytosol] (activates), vRNA_M [cytosol] (activates), PB2_nuc [cytosol] (activates), par_vRNP_M_cyto [cytosol] (activates)
   Incoming vRNPs or newly synthesized vRNPs are able to act as a template for transcription/translation. Newly synthesized vRNPs require NP, PB1, PA, PB2, and RNA.
- cRNA_M [cytosol]: level 1 if S_91 = 1 and (S_90 = 1 and S_78 = 1 and S_12 = 1 or S_78 = 1 and S_12 = 1) or S_85 = 1 and (S_90 = 1 and S_78 = 1 and S_12 = 1 or S_78 = 1 and S_12 = 1); otherwise 0
   inputs: temp_vRNP_M_nuc [cytosol] (activates), NP_nuc [cytosol] (activates), cRNP_M [cytosol] (activates), PB1_PA_nuc [cytosol] (activates), PB2_nuc [cytosol] (activates)
   Incoming vRNP are newly formed vRNPs are able to stabilize cRNA synthesis.
- mRNA_NP_nuc [cytosol]: level 1 if S_82 = 1; otherwise 0
   inputs: temp_vRNP_NP_nuc [cytosol] (activates)
   vRNA transcribes mRNA.
- pro_vRNP_PA_M1_nuc [cytosol]: level 1 if S_45 = 1 and S_90 = 1 and S_78 = 1 and S_12 = 1 and not (S_88 = 1); otherwise 0
   inputs: NP_nuc [cytosol] (activates), vRNA_PA_M1 [cytosol] (activates), PB1_PA_nuc [cytosol] (activates), PB2_nuc [cytosol] (activates), pro_vRNP_PA_M1_cyto [cytosol] (inhibits)
   vRNP formation requires all three polymerase subunits and vRNA bound to NP. As more vRNPs enter the cytoplasm, less vRNPs are localized in the nucleus.
- mRNA_NP_cyto [cytosol]: level 1 if S_93 = 1; otherwise 0
   inputs: mRNA_NP_nuc [cytosol] (activates)
   mRNA_HA_nuc activates mRNA_HA_cyto.
- par_vRNP_PA_cyto [cytosol]: level 1 if S_121 = 1; otherwise 0
   inputs: IVA_LE [cytosol] (activates)
   After entering the late endosome, vRNPs are released into the cytoplasm.
- vRNA_NS [cytosol]: level 1 if S_113 = 1; otherwise 0
   inputs: cRNA_NS [cytosol] (activates)
   cRNA leads to vRNA replication [1],
- Progeny_Virion [cytosol]: level 1 if S_4 = 1 and S_25 = 1 and S_10 = 1 and S_40 = 1 and S_118 = 1 and S_107 = 1 and S_88 = 1 and S_128 = 1 and S_41 = 1 and S_117 = 1 and S_79 = 1; otherwise 0
   inputs: NA_LipidRafts [cytosol] (activates), pro_vRNP_NP_M1_cyto [cytosol] (activates), pro_vRNP_NA_M1_cyto [cytosol] (activates), pro_vRNP_HA_M1_cyto [cytosol] (activates), pro_vRNP_PB1_M1_cyto [cytosol] (activates), M2_cyto [cytosol] (activates), pro_vRNP_PA_M1_cyto [cytosol] (activates), pro_vRNP_NS_M1_cyto [cytosol] (activates), HA_LipidRafts [cytosol] (activates), pro_vRNP_PB2_M1_cyto [cytosol] (activates), pro_vRNP_M_M1_cyto [cytosol] (activates)
   Of the 11 proteins encoded by influenza’s 8 gene segments, 8 are assembled into progeny virions (Lamb & Krug, 2001). The viral envelope is made up of HA, NA, and the M2 ion channel protein. Within the envelope M1 provides the frame of the virus and connects
- cRNP_PB1 [cytosol]: level 1 if S_106 = 1 and S_90 = 1 and S_78 = 1 and S_12 = 1; otherwise 0
   inputs: NP_nuc [cytosol] (activates), cRNA_PB1 [cytosol] (activates), PB1_PA_nuc [cytosol] (activates), PB2_nuc [cytosol] (activates)
   cRNP formation requires cRNA, NP, PB1, PA, and PB2 [1].
- pro_vRNP_PB1_M1_nuc [cytosol]: level 1 if S_21 = 1 and S_90 = 1 and S_78 = 1 and S_12 = 1 and not (S_118 = 1); otherwise 0
   inputs: NP_nuc [cytosol] (activates), vRNA_PB1_M1 [cytosol] (activates), PB1_PA_nuc [cytosol] (activates), PB2_nuc [cytosol] (activates), pro_vRNP_PB1_M1_cyto [cytosol] (inhibits)
   vRNP formation requires all three polymerase subunits and vRNA bound to NP. As more vRNPs enter the cytoplasm, less vRNPs are localized in the nucleus.
- mRNA_M1_nuc [cytosol]: level 1 if S_91 = 1; otherwise 0
   inputs: temp_vRNP_M_nuc [cytosol] (activates)
   vRNA transcribes mRNA.
- vRNA_PB1 [cytosol]: level 1 if S_106 = 1; otherwise 0
   inputs: cRNA_PB1 [cytosol] (activates)
   cRNA leads to vRNA replication [1],
- PIP3 [cytosol]: level 1 if S_23 = 1; otherwise 0
   inputs: PIP2 [cytosol] (activates)
- cRNA_PB1 [cytosol]: level 1 if S_99 = 1 and (S_90 = 1 and S_78 = 1 and S_12 = 1 or S_78 = 1 and S_12 = 1) or S_50 = 1 and (S_90 = 1 and S_78 = 1 and S_12 = 1 or S_78 = 1 and S_12 = 1); otherwise 0
   inputs: NP_nuc [cytosol] (activates), temp_vRNP_PB1_nuc [cytosol] (activates), PB1_PA_nuc [cytosol] (activates), PB2_nuc [cytosol] (activates), cRNP_PB1 [cytosol] (activates)
   Incoming vRNP are newly formed vRNPs are able to stabilize cRNA synthesis.
- M2_cyto [cytosol]: level 1 if S_26 = 1; otherwise 0
   inputs: mRNA_M2_cyto [cytosol] (activates)
   Deletion of M2 or mutation of M2 cytoplasmic tail inhibits virus budding (Iwatsuki-Horimoto et al., 2006). This may be due to the fact that M2 stabilizes M1 shell structure via direct cytoplasmic domain interactions. On the other hand, M2 has been copurified with NP indicating M2-NP association which would lead to M2-vRNP association (Bron, Kendal, Klenk, & Wilschut, 1993)
- vRNA_NS_M1 [cytosol]: level 1 if S_97 = 1 and S_16 = 1; otherwise 0
   inputs: vRNA_NS [cytosol] (activates), M1_nuc [cytosol] (activates)
   The vRNA:M1 complex requires both M1 and vRNA localized in the nucleus.
- cRNP_HA [cytosol]: level 1 if S_72 = 1 and S_90 = 1 and S_78 = 1 and S_12 = 1; otherwise 0
   inputs: NP_nuc [cytosol] (activates), PB1_PA_nuc [cytosol] (activates), PB2_nuc [cytosol] (activates), cRNA_HA [cytosol] (activates)
   cRNP formation requires cRNA, NP, PB1, PA, and PB2 [1].
- NS2_cyto [cytosol]: level 1 if S_70 = 1; otherwise 0
   inputs: mRNA_NS2_cyto [cytosol] (activates)
   A functional domain of NS2 with nuclear export signal characteristics was mapped. This domain gives rise to a model by which NS2 acts as a protein adaptor molecule bridging vRNP with the nuclear pore complex and subsequent nuclear export (O’Neill, Talon, & Palese, 1998).
- cRNA_NS [cytosol]: level 1 if S_69 = 1 and (S_90 = 1 and S_78 = 1 and S_12 = 1 or S_78 = 1 and S_12 = 1) or S_127 = 1 and (S_90 = 1 and S_78 = 1 and S_12 = 1 or S_78 = 1 and S_12 = 1); otherwise 0
   inputs: temp_vRNP_NS_nuc [cytosol] (activates), NP_nuc [cytosol] (activates), cRNP_NS [cytosol] (activates), PB1_PA_nuc [cytosol] (activates), PB2_nuc [cytosol] (activates)
   Incoming vRNP are newly formed vRNPs are able to stabilize cRNA synthesis.
- vRNA_PB2 [cytosol]: level 1 if S_73 = 1; otherwise 0
   inputs: cRNA_PB2 [cytosol] (activates)
   cRNA leads to vRNA replication [1],
- cRNA_NP [cytosol]: level 1 if S_29 = 1 and (S_78 = 1 and S_12 = 1 or S_90 = 1 and S_78 = 1 and S_12 = 1) or S_82 = 1 and (S_90 = 1 and S_78 = 1 and S_12 = 1 or S_78 = 1 and S_12 = 1); otherwise 0
   inputs: NP_nuc [cytosol] (activates), cRNP_NP [cytosol] (activates), PB1_PA_nuc [cytosol] (activates), PB2_nuc [cytosol] (activates), temp_vRNP_NP_nuc [cytosol] (activates)
   Incoming vRNP are newly formed vRNPs are able to stabilize cRNA synthesis.
- IVA_SialicAcid_CCV [cytosol]: level 1 if S_123 = 1; otherwise 0
   inputs: IVA_SialicAcid_CCP [cytosol] (activates)
   Influenza viruses bound to sialic acid within clathrin coated vesicles (represented by 'IVA_SialicAcid_CCP') lead to the formation of clathrin coated vesicles. All prerequisite proteins (ie: adaptors) are assumed to be present.
- pro_vRNP_PB2_M1_cyto [cytosol]: level 1 if S_53 = 1 and S_112 = 1 and S_1 = 1; otherwise 0
   inputs: NS2_cyto [cytosol] (activates), NS2_CellularFactor [cytosol] (activates), pro_vRNP_PB2_M1_nuc [cytosol] (activates)
   progeny vRNP are exported from the nucleus into the cytoplasm mediated by NS2 and its cognate cellular factor.
- pro_vRNP_PB1_M1_cyto [cytosol]: level 1 if S_101 = 1 and S_112 = 1 and S_1 = 1; otherwise 0
   inputs: NS2_cyto [cytosol] (activates), pro_vRNP_PB1_M1_nuc [cytosol] (activates), NS2_CellularFactor [cytosol] (activates)
   progeny vRNP are exported from the nucleus into the cytoplasm mediated by NS2 and its cognate cellular factor.
- mRNA_NA_cyto [cytosol]: level 1 if S_57 = 1; otherwise 0
   inputs: mRNA_NA_nuc [cytosol] (activates)
   mRNA_HA_nuc activates mRNA_HA_cyto.
- mRNA_HA_nuc [cytosol]: level 1 if S_9 = 1; otherwise 0
   inputs: temp_vRNP_HA_nuc [cytosol] (activates)
   vRNA transcribes mRNA.
- IVA_LE [cytosol]: level 1 if S_33 = 1 and S_6 = 1 and not (S_108 = 1); otherwise 0
   inputs: IVA_ME [cytosol] (activates), PKC [cytosol] (activates), M2_inhibitor [extracellular] (inhibits)
   Maturing endosome ('IVA_ME') leads to late endosome formation ('IVA_LE') both containing the incoming influenza A virus. Late endosome formation requires PKC and thus the "AND" relationship between 'IVA_ME' and 'PKC'. M2 inhibitors ('M2_inhibitor) such as Amantadine/Rimantadine block the ion channel activity of M2 and prevent vRNP entry into the cytoplasm (instead vRNP is bound to M1). This inhibition is not related to endosome formation and thus is independent (as well as dominant) over all positive regulators.
- IVA_SialicAcid_CCP [cytosol]: level 1 if S_124 = 1; otherwise 0
   inputs: IVA_SialicAcid [cytosol] (activates)
   Receptor bound influenza A viruse ('IVA_SialicAcid_CCP') lead to endocytosis via clathrin coated pits.
- IVA_SialicAcid [cytosol]: level 1 if S_34 = 1 and S_61 = 1; otherwise 0
   inputs: HA_SialicAcid_Affinity [extracellular] (activates), IVA_HA1_HA2 [cytosol] (activates)
   'IVA_SialicAcid' represents intact influenza A virus particles (with cleaved HA) bound to Sialic Acid. Sucesfully receptor binding requires binding affinity ('HA_SialicAcid_Affinity') between cleaved HA ('IVA_HA1_HA2') [2]. Thus these Upstream Regulators are in an "AND" relationship.
- PB1_PA_cyto [cytosol]: level 1 if S_13 = 1 and S_64 = 1 and not (S_65 = 1); otherwise 0
   inputs: PB1_cyto [cytosol] (activates), PA_cyto [cytosol] (activates), PB1_PA_Interface_Inhibitor [extracellular] (inhibits)
   PA and PB1 is required for PB1:PA complex formation. Blocking their binding interface is a possible drug target.
- NA_cyto [cytosol]: level 1 if S_119 = 1; otherwise 0
   inputs: mRNA_NA_cyto [cytosol] (activates)
   mRNA is translated in the cytoplasm by host ribosomes.
- temp_vRNP_NS_nuc [cytosol]: level 1 if S_58 = 1 or S_97 = 1 and S_90 = 1 and S_78 = 1 and S_12 = 1; otherwise 0
   inputs: NP_nuc [cytosol] (activates), PB1_PA_nuc [cytosol] (activates), vRNA_NS [cytosol] (activates), PB2_nuc [cytosol] (activates), par_vRNP_NS_cyto [cytosol] (activates)
   Incoming vRNPs or newly synthesized vRNPs are able to act as a template for transcription/translation. Newly synthesized vRNPs require NP, PB1, PA, PB2, and RNA.
- pro_vRNP_NS_M1_cyto [cytosol]: level 1 if S_51 = 1 and S_112 = 1 and S_1 = 1; otherwise 0
   inputs: NS2_cyto [cytosol] (activates), NS2_CellularFactor [cytosol] (activates), pro_vRNP_NS_M1_nuc [cytosol] (activates)
   progeny vRNP are exported from the nucleus into the cytoplasm mediated by NS2 and its cognate cellular factor.
- par_vRNP_PB2_cyto [cytosol]: level 1 if S_121 = 1; otherwise 0
   inputs: IVA_LE [cytosol] (activates)
   After entering the late endosome, vRNPs are released into the cytoplasm.
- mRNA_NS1_cyto [cytosol]: level 1 if S_55 = 1; otherwise 0
   inputs: mRNA_NS1_nuc [cytosol] (activates)
   mRNA_HA_nuc activates mRNA_HA_cyto.
- vRNA_HA [cytosol]: level 1 if S_72 = 1; otherwise 0
   inputs: cRNA_HA [cytosol] (activates)
   cRNA leads to vRNA replication [1],